Organism: Homo sapiens
Source: CancerSEA, state

Members (66):
- ALOX5, ANXA5, AREG, CCL19, CCL20, CCL8, CREM, CRHBP, CXCL1, CXCL10, CXCL11, CXCL13, CXCL2, CXCL3, CXCL5, CXCL6, CXCL8, CYTIP, EMP1, EVI2A, FNBP1, FXR1, GBP2, GLIPR1, GUCY1A1, H1-0, H2AC6, H2BC12, H2BC21, HBB, HLX, IL18R1, IL1B, INHBA, JUN, MAFF, MLLT3, MPZL2, NFAT5, NR4A2, NRIP1, OPTN, PCDH9, PMCH, PPFIBP1, PTGS2, PTPRC, RBPMS, RGS1, RHAG
- SERPINB2, SPTBN1, SVIL, TCF7L2, TFPI, TGFB1I1, TM4SF1, TNFSF10, TNFSF4, TPBG, TPSB2, TRA2A, TRA2B, TSPAN31, VNN1, ZBTB10

Category: Quiescence